Pyridoxine Metabolism in Saccharomyces cerevisiae S288C
Subsystem of iMM904, a genome-scale metabolic model of Saccharomyces cerevisiae S288C. It holds 9 reactions and 2 genes.

1. O-Phospho-4-hydroxy-L-threonine:2-oxoglutarate aminotransferase, EC 2.6.1.52
   L-Glutamate + 2-Oxo-3-hydroxy-4-phosphobutanoate <-> 2-Oxoglutarate + O-Phospho-4-hydroxy-L-threonine  (cytosol)
   Genes: SER1 [YOR184W]

2. Pyridoxine kinase, EC 2.7.1.35
   ATP + Pyridoxine -> ADP + H+ + Pyridoxine 5'-phosphate  (cytosol)

3. Pyridoxine 5'-phosphate oxidase, EC 1.4.3.5
   O2 + Pyridoxine 5'-phosphate <-> Hydrogen peroxide + Pyridoxal 5'-phosphate  (cytosol)
   Genes: PDX3 [YBR035C]

4. Pyridoxine oxidase, EC 1.1.3.12, 1.4.3.5
   O2 + Pyridoxine <-> Hydrogen peroxide + Pyridoxal  (cytosol)
   Genes: PDX3 [YBR035C]

5. Pyridoxal kinase, EC 2.7.1.35
   ATP + Pyridoxal -> ADP + H+ + Pyridoxal 5'-phosphate  (cytosol)

6. Pyridoxal oxidase, EC 1.4.3.5
   2 H2O + Ammonium + 0.5 O2 + Pyridoxal <-> 2 Hydrogen peroxide + Pyridoxamine  (cytosol)
   Genes: PDX3 [YBR035C]

7. Pyridoxamine kinase, EC 2.7.1.35
   ATP + Pyridoxamine -> ADP + H+ + Pyridoxamine 5'-phosphate  (cytosol)

8. Hypothetical enyme, EC 3.1.3.74
   H2O + Pyridoxamine 5'-phosphate -> Phosphate + Pyridoxamine  (cytosol)

9. Pyridoxamine 5'-phosphate oxidase, EC 1.4.3.5
   H2O + O2 + Pyridoxamine 5'-phosphate -> Hydrogen peroxide + Ammonium + Pyridoxal 5'-phosphate  (cytosol)
   Genes: PDX3 [YBR035C]

Genes: SER1, PDX3